MNXR195703: glutaconyl-1-CoA carboxy-lyase

Reaction: (2E)-butenoyl-CoA (MNXM1363936) + CO2 (MNXM13) = H(+) (MNXM1) + (2E)-glutaconyl-CoA (MNXM725881)
Mass and charge balanced.
Compounds:
- (2E)-butenoyl-CoA (MNXM1363936; chebi:57332), C25H36N7O17P3S, charge -4, SMILES C/C=C/C(=O)SCCNC(=O)CCNC(=O)[C@H](O)C(C)(C)COP(=O)([O-])OP(=O)([O-])OC[C@H]1O[C@@H](N2C=NC3=C2N=CN=C3N)[C@H](O)[C@@H]1OP(=O)([O-])[O-]
- CO2 (MNXM13; chebi:16526), CO2, charge 0, SMILES O=C=O
- H(+) (MNXM1; mnx:PROTON), H, charge 1, SMILES [H+]
- (2E)-glutaconyl-CoA (MNXM725881; chebi:57353), C26H35N7O19P3S, charge -5, SMILES CC(C)(COP(=O)([O-])OP(=O)([O-])OC[C@H]1O[C@@H](N2C=NC3=C2N=CN=C3N)[C@H](O)[C@@H]1OP(=O)([O-])[O-])[C@@H](O)C(=O)NCCC(=O)NCCSC(=O)/C=C/CC(=O)[O-]
EC numbers: 1.3.8.6 (glutaryl-CoA dehydrogenase (ETF)); 4.1.1.70 (Transferred entry: 7.2.4.5); 7.2.4.5 (glutaconyl-CoA decarboxylase); 7.2.4.e

The same reaction in each source database:
- KEGG R03028 (glutaconyl-1-CoA carboxy-lyase; 4-carboxybut-2-enoyl-CoA carboxy-lyase (but-2-enoyl-CoA-forming)): Glutaconyl-1-CoA <=> Crotonoyl-CoA + CO2
- MetaCyc GLUTACONYL-COA-DECARBOXYLASE-RXN: (E)-glutaconyl-CoA + H+ => CO2 + crotonyl-CoA
- Rhea 60572: (2E)-glutaconyl-CoA + H(+) = (2E)-butenoyl-CoA + CO2
- ModelSEED rxn02169 (Glutaconyl-1-CoA carboxy-lyase; 4-carboxybut-2-enoyl-CoA carboxy-lyase; 4-carboxybut-2-enoyl-CoA carboxy-lyase (but-2-enoyl-CoA-forming); R03028; glutaconyl coenzyme A decarboxylase; glutaconyl-1-CoA carboxy-lyase; glutaconyl-CoA decarboxylase; pent-2-enoyl-CoA carboxy-lyase): H+ + Glutaconyl-1-CoA = CO2 + Crotonyl-CoA
- ModelSEED rxn19825 (glutaconyl coenzyme A decarboxylase; 4-carboxybut-2-enoyl-CoA carboxy-lyase; 4-carboxybut-2-enoyl-CoA carboxy-lyase (but-2-enoyl-CoA-forming); GLUTACONYL-COA-DECARBOXYLASE-RXN.e; Glutaconyl-1-CoA carboxy-lyase; glutaconyl-1-CoA carboxy-lyase; glutaconyl-CoA decarboxylase; pent-2-enoyl-CoA carboxy-lyase): H+ + Glutaconyl-1-CoA = CO2 + Crotonyl-CoA
- VMH GLUTACCOACL: Glutaconoyl-CoA => Carbon dioxide + crotonoyl-CoA(4-)
